Glucuronosylestradiol (cpd08103) in ModelSEED biochemistry

formula C24H31O8, charge -1, mass 447.0; SMILES C[C@]12CC[C@@H]3c4ccc(O)cc4CC[C@H]3[C@@H]1CC[C@@H]2O[C@@H]1O[C@H](C(=O)[O-])[C@@H](O)[C@H](O)[C@H]1O; InChIKey MTKNDAQYHASLID-QXYWQCSFSA-M

Synonyms: (17beta)-3-hydroxyestra-1,3,5(10)-trien-17-yl beta-D-glucopyranosiduronate; 17beta-Estradiol 17-(beta-D-glucuronide); 17beta-estradiol 17-O-(beta-D-glucuronate); 17beta-estradiol 17-glucosiduronate; 17beta-estradiol 17-glucuronate; Estradiol-17beta-glucuronide; estradiol-17beta-glucuronide

KEGG C11237; MetaCyc CPD-21227; ChEBI 82961

Formed in:
- UDPglucuronate + Estradiol <=> UDP + H+ + Glucuronosylestradiol (rxn44223)
- H2O [inside] + ATP [inside] + Glucuronosylestradiol [inside] => ADP [inside] + Phosphate [inside] + H+ [inside] + Glucuronosylestradiol [outside] (rxn54804)
- H2O [inside] + ATP [inside] + Glucuronosylestradiol [outside] => ADP [inside] + Phosphate [inside] + H+ [inside] + Glucuronosylestradiol [inside] (rxn55988)
- Adenosine 3-5-bisphosphate + H+ + 17beta-estradiol 17-O-(3-sulfo-beta-D-glucuronate) => 3-phosphoadenylylsulfate + Glucuronosylestradiol (rxn56571)